MNXR158157: Hydrolysis of 7, 10, 13-Hexadecatrienoylcoa to 7, 10, 13-Hexadecatrienoic Acid

Reaction: H(+) (MNXM1) + CoA (MNXM727276) + (Z,Z,Z)-7,10,13-Hexadecatrienoic Acid (MNXM744732) = (7Z,10Z,13Z)-hexadecatrienoyl-CoA (MNXM744733) + H2O (WATER)
Mass and charge balanced.
Compounds:
- H(+) (MNXM1; mnx:PROTON), H, charge 1, SMILES [H+]
- CoA (MNXM727276; chebi:57287), C21H32N7O16P3S, charge -4, SMILES CC(C)(COP(=O)([O-])OP(=O)([O-])OC[C@H]1O[C@@H](N2C=NC3=C2N=CN=C3N)[C@H](O)[C@@H]1OP(=O)([O-])[O-])[C@@H](O)C(=O)NCCC(=O)NCCS
- (Z,Z,Z)-7,10,13-Hexadecatrienoic Acid (MNXM744732; biggM:hexdtr), C16H25O2, charge -1, SMILES CCCCCC/C=C/C/C=C/C/C=C/CC(=O)[O-]
- (7Z,10Z,13Z)-hexadecatrienoyl-CoA (MNXM744733; chebi:177091), C37H56N7O17P3S, charge -4, SMILES CC/C=C\C/C=C\C/C=C\CCCCCC(=O)SCCNC(=O)CCNC(=O)[C@H](O)C(C)(C)COP(=O)([O-])OP(=O)([O-])OC[C@H]1O[C@@H](N2C=NC3=C2N=CN=C3N)[C@H](O)[C@@H]1OP(=O)([O-])[O-]
- H2O (WATER; mnx:WATER), H2O, charge 0, SMILES [H]O[H]

The same reaction in each source database:
- BiGG HEXDTRm (Hydrolysis of 7, 10, 13-Hexadecatrienoylcoa to 7, 10, 13-Hexadecatrienoic Acid): Coenzyme A + H+ + (Z,Z,Z)-7,10,13-Hexadecatrienoic Acid = H2O H2O + 7,10,13-Hexadecatrienoyl Coenzyme A
